Pathway figure: Apigenin Inhibits NNK-induced Focal Adhesion Kinase Activation in Pancreatic Cancer Cells
Paper: Apigenin Inhibits NNK-induced Focal Adhesion Kinase Activation in Pancreatic Cancer Cells. Hung Pham, et al. Pancreas. ;41(8):1306-1315. PMC3479318, F6

Caption: Speculative Scenario of NNK-activated β-adrenergic Signaling Suppressed by Apigenin NNK binds to the β-adrenergic receptor (β-AR) that subsequently activates focal adhesion kinase (FAK) and Src to elicit the activation of the mitogenic activated protein kinase (MAPK) pathway. MAPK pathway involves activation of Ras/Raf/MEK resulting in the activation of ERK. Both the synthetic drug propranolol and the phytochemical apigenin appears to inhibit NNK activation of β-AR at the receptor level.
